Reaction: 2 H2O + 7,8-Dihydroneopterin 3'-triphosphate <-> 2 Phosphate + Molybdopterin (SABIO-RK)